Target: KRT33B
Organism: Homo sapiens
Identifier: Q14525
Protein name: Keratin, type I cuticular Ha3-II

Regulation collected from pathway and interaction resources:
- Binding partners, no direction known: HGS [HINT, HuRI, IntAct; PMID 26871637, 32296183]; KDM1A [HuRI, IntAct; PMID 23455924, 32296183]; KRT1 [HINT, HuRI, IntAct; PMID 25910212, 32296183]; KRT4 [HuRI, IntAct; PMID 25416956, 31515488, 32296183]; KRT78 [HuRI, IntAct; PMID 32296183]; KRT79 [HuRI, IntAct; PMID 25416956, 31515488, 32296183]; NUP58 [HuRI, IntAct; PMID 32296183, 32814053]

Intercellular roles and location: ecm, intracellular